MNXR118983: reaction in the MetaNetX namespace

Reaction: CO2 (MNXM13) + 15-decarboxymethyl-epsilon-rhodomycinone (MNXM148606) = 15-demethoxy-epsilon-rhodomycinone (MNXM147366) + H(+) (MNXM1)
Mass and charge balanced.
Compounds:
- CO2 (MNXM13; chebi:16526), CO2, charge 0, SMILES O=C=O
- 15-decarboxymethyl-epsilon-rhodomycinone (MNXM148606; metacycM:CPD-15788), C20H18O7, charge 0, SMILES CC[C@]1(O)CC2=C(C(O)=C3C(=O)C4=C(C=CC=C4O)C(=O)C3=C2O)[C@@H](O)C1
- 15-demethoxy-epsilon-rhodomycinone (MNXM147366; metacycM:CPD-15787), C21H17O9, charge -1, SMILES CC[C@@]1(O)C[C@H](O)C2=C(C(O)=C3C(=O)C4=C(C(=O)C3=C2O)C(O)=CC=C4)[C@H]1C(=O)[O-]
- H(+) (MNXM1; mnx:PROTON), H, charge 1, SMILES [H+]
EC numbers: 4.1.1

The same reaction in each source database:
- MetaCyc RXN-14866: 15-demethoxy-epsilon-rhodomycinone + H+ => 15-decarboxymethyl-epsilon-rhodomycinone + CO2
- ModelSEED rxn41198: H+ + 15-demethoxy-epsilon-rhodomycinone = CO2 + 15-decarboxymethyl-epsilon-rhodomycinone
